Left side:
- a 5,6-dihydrouridine in tRNA: GENERIC:13887; reactive part 5,6-dihydrouridine 5'-phosphate residue (CHEBI:74443)
- NADP(+) [NADP(3−)]: CHEBI:58349; formula C21H25N7O17P3, charge -3; SMILES NC(=O)c1ccc[n+]([C@@H]2O[C@H](COP(=O)([O-])OP(=O)([O-])OC[C@H]3O[C@@H](n4cnc5c(N)ncnc54)[C@H](OP(=O)([O-])[O-])[C@@H]3O)[C@@H](O)[C@H]2O)c1
Right side:
- a uridine in tRNA: GENERIC:13339; reactive part UMP residue (CHEBI:65315)
- NADPH [NADPH(4−)]: CHEBI:57783; formula C21H26N7O17P3, charge -4; SMILES NC(=O)C1=CN([C@@H]2O[C@H](COP(=O)([O-])OP(=O)([O-])OC[C@H]3O[C@@H](n4cnc5c(N)ncnc54)[C@H](OP(=O)([O-])[O-])[C@@H]3O)[C@@H](O)[C@H]2O)C=CC1
- H(+) [hydron]: CHEBI:15378; formula H, charge 1; SMILES [H+]
Reaction SMILES (left to right): *O[C@H]1[C@@H](O)[C@H](N2CCC(=O)NC2=O)O[C@@H]1COP(*)(=O)[O-].NC(=O)C1=CC=C[N+]([C@@H]2O[C@H](COP(=O)([O-])OP(=O)([O-])OC[C@H]3O[C@@H](N4C=NC5=C4N=CN=C5N)[C@H](OP(=O)([O-])[O-])[C@@H]3O)[C@@H](O)[C@H]2O)=C1>>*O[C@H]1[C@@H](O)[C@H](N2C=CC(=O)NC2=O)O[C@@H]1COP(*)(=O)[O-].NC(=O)C1=CN([C@@H]2O[C@H](COP(=O)([O-])OP(=O)([O-])OC[C@H]3O[C@@H](N4C=NC5=C4N=CN=C5N)[C@H](OP(=O)([O-])[O-])[C@@H]3O)[C@@H](O)[C@H]2O)C=CC1.[H+]
Status: approved, chemically balanced.

Enzymes curated in Swiss-Prot (49 proteins, 48 organisms):
- Aquifex aeolicus (strain VF5): dus, Probable tRNA-dihydrouridine synthase (O67533; by similarity)
- Azospirillum brasilense: dus, Probable tRNA-dihydrouridine synthase (P45672; by similarity)
- Bacillus subtilis (strain 168): dus2, Probable tRNA-dihydrouridine synthase 2 (O31546; by similarity); dus1, Probable tRNA-dihydrouridine synthase 1 (P37567; by similarity)
- Escherichia coli (strain K12): dusB, tRNA-dihydrouridine synthase B (P0ABT5; by similarity)
- Escherichia coli O157:H7: dusB, tRNA-dihydrouridine synthase B (P0ABT7; by sequence model)
- Escherichia coli O6:H1 (strain CFT073 / ATCC 700928 / UPEC): dusB, tRNA-dihydrouridine synthase B (P0ABT6; by sequence model)
- Haemophilus ducreyi (strain 35000HP / ATCC 700724): dusB, tRNA-dihydrouridine synthase B (Q7VNP2; by sequence model)
- Haemophilus influenzae (strain ATCC 51907 / DSM 11121 / KW20 / Rd): dusB, tRNA-dihydrouridine synthase B (P44965; by sequence model)
- Helicobacter pylori (strain ATCC 700392 / 26695) (Campylobacter pylori): dus, Probable tRNA-dihydrouridine synthase (O25427; by similarity)
- Helicobacter pylori (strain J99 / ATCC 700824) (Campylobacter pylori J99): dus, Probable tRNA-dihydrouridine synthase (Q9ZLB6; by similarity)
- Klebsiella pneumoniae: dusB, tRNA-dihydrouridine synthase B (O52536; by sequence model)
- Mycobacterium leprae (strain TN): dus, Probable tRNA-dihydrouridine synthase (Q50049; by similarity)
- Mycobacterium tuberculosis (strain ATCC 25618 / H37Rv): dus, Probable tRNA-dihydrouridine synthase (P9WNS7; by similarity)
- Mycobacterium tuberculosis (strain CDC 1551 / Oshkosh): dus, Probable tRNA-dihydrouridine synthase (P9WNS6; by similarity)
- Pasteurella multocida (strain Pm70): dusB, tRNA-dihydrouridine synthase B (Q9CLW3; by sequence model)
- Pectobacterium carotovorum (Erwinia carotovora): dusB, tRNA-dihydrouridine synthase B (O52539; by sequence model)
- Proteus vulgaris: dusB, tRNA-dihydrouridine synthase B (O52533; by sequence model)
- Pseudomonas aeruginosa (strain ATCC 15692 / DSM 22644 / CIP 104116 / JCM 14847 / LMG 12228 / 1C / PRS 101 / PAO1): dusB, tRNA-dihydrouridine synthase B (Q9HUW1; by sequence model)
- Pseudomonas putida (strain ATCC 47054 / DSM 6125 / CFBP 8728 / NCIMB 11950 / KT2440): dusB, tRNA-dihydrouridine synthase B (Q88DK5; by sequence model)
- Pseudomonas syringae pv. tomato (strain ATCC BAA-871 / DC3000): dusB, tRNA-dihydrouridine synthase B (Q87VS1; by sequence model)
- Rhizobium leguminosarum bv. phaseoli: dus, Probable tRNA-dihydrouridine synthase (P41504; by similarity)
- Rhodobacter capsulatus (strain ATCC BAA-309 / NBRC 16581 / SB1003): dus, Probable tRNA-dihydrouridine synthase (Q08111; by similarity)
- Rickettsia bellii (strain RML369-C): dus, Probable tRNA-dihydrouridine synthase (Q1RH84; by similarity)
- Rickettsia conorii (strain ATCC VR-613 / Malish 7): dus, Probable tRNA-dihydrouridine synthase (Q92JQ6; by similarity)
- Rickettsia felis (strain ATCC VR-1525 / URRWXCal2) (Rickettsia azadi): dus, Probable tRNA-dihydrouridine synthase (Q4UNJ4; by similarity)
- Rickettsia prowazekii (strain Madrid E): dus, Probable tRNA-dihydrouridine synthase (Q9ZED2; by similarity)
- Rickettsia typhi (strain ATCC VR-144 / Wilmington): dus, Probable tRNA-dihydrouridine synthase (Q68XZ3; by similarity)
- Salmonella typhi: dusB, tRNA-dihydrouridine synthase B (P0A2R7; by sequence model)
- Salmonella typhimurium (strain LT2 / SGSC1412 / ATCC 700720): dusB, tRNA-dihydrouridine synthase B (P0A2R6; by sequence model)
- Serratia marcescens: dusB, tRNA-dihydrouridine synthase B (O52532; by sequence model)
- Shewanella oneidensis (strain ATCC 700550 / JCM 31522 / CIP 106686 / LMG 19005 / NCIMB 14063 / MR-1): dusB, tRNA-dihydrouridine synthase B (Q8EJR8; by sequence model)
- Shigella flexneri: dusB, tRNA-dihydrouridine synthase B (Q83PZ5; by sequence model)
- Staphylococcus aureus (strain COL): dus, Probable tRNA-dihydrouridine synthase (Q5HJT5; by similarity)
- Staphylococcus aureus (strain MRSA252): dus, Probable tRNA-dihydrouridine synthase (Q6GKK9; by similarity)
- Staphylococcus aureus (strain MSSA476): dus, Probable tRNA-dihydrouridine synthase (Q6GD38; by similarity)
- Staphylococcus aureus (strain MW2): dus, Probable tRNA-dihydrouridine synthase (Q8NYV4; by similarity)
- Staphylococcus aureus (strain Mu50 / ATCC 700699): dus, Probable tRNA-dihydrouridine synthase (P67716; by similarity)
- Staphylococcus aureus (strain N315): dus, Probable tRNA-dihydrouridine synthase (P67717; by similarity)
- Staphylococcus epidermidis (strain ATCC 12228 / FDA PCI 1200): dus, Probable tRNA-dihydrouridine synthase (Q8CU07; by similarity)
- Staphylococcus epidermidis (strain ATCC 35984 / DSM 28319 / BCRC 17069 / CCUG 31568 / BM 3577 / RP62A): dus, Probable tRNA-dihydrouridine synthase (Q5HKD5; by similarity)
- Synechocystis sp. (strain ATCC 27184 / PCC 6803 / Kazusa): dus1, Probable tRNA-dihydrouridine synthase 1 (Q55724; by similarity)
- Treponema pallidum (strain DSM 117211 / Nichols): dus, Probable tRNA-dihydrouridine synthase (O83945; by similarity)
- Vibrio cholerae serotype O1 (strain ATCC 39315 / El Tor Inaba N16961): dusB, tRNA-dihydrouridine synthase B (Q9KV66; by sequence model)
- Vibrio parahaemolyticus serotype O3:K6 (strain RIMD 2210633): dusB, tRNA-dihydrouridine synthase B (Q87KU1; by sequence model)
- Vibrio vulnificus (strain CMCP6): dusB, tRNA-dihydrouridine synthase B (Q8CWL2; by sequence model)
- Xanthomonas campestris pv. campestris (strain ATCC 33913 / DSM 3586 / NCPPB 528 / LMG 568 / P 25): dusB, tRNA-dihydrouridine synthase B (Q8PCH1; by sequence model)
- Xanthomonas citri pv. citri (strain 306): dusB, tRNA-dihydrouridine synthase B (Q8PP72; by sequence model)
- Yersinia pestis: dusB, tRNA-dihydrouridine synthase B (Q8ZAX7; by sequence model)

Literature: PMID:22123979, PMID:11983710

These participants make up RHEA:23624: a 5,6-dihydrouridine in tRNA + NADP(+) = a uridine in tRNA + NADPH + H(+)
Gene Ontology function: GO:0017150 tRNA dihydrouridine synthase activity
Cross-references: EcoCyc RXN0-1281; MetaCyc RXN0-1281
Specific form of: a 5,6-dihydrouridine in RNA + NADP(+) = a uridine in RNA + NADPH + H(+) (RHEA:69847)
General form of 6 reaction(s):
- 5,6-dihydrouridine(20) in tRNA + NADP(+) = uridine(20) in tRNA + NADPH + H(+) (RHEA:53336)
- 5,6-dihydrouridine(20a) in tRNA + NADP(+) = uridine(20a) in tRNA + NADPH + H(+) (RHEA:53344)
- 5,6-dihydrouridine(20b) in tRNA + NADP(+) = uridine(20b) in tRNA + NADPH + H(+) (RHEA:53356)
- 5,6-dihydrouridine(47) in tRNA + NADP(+) = uridine(47) in tRNA + NADPH + H(+) (RHEA:53360)
- 5,6-dihydrouridine(17) in tRNA + NADP(+) = uridine(17) in tRNA + NADPH + H(+) (RHEA:53368)
- 5,6-dihydrouridine(16) in tRNA + NADP(+) = uridine(16) in tRNA + NADPH + H(+) (RHEA:53376)
